Text mining of the figure suggests these Homo sapiens genes: METTL3, WTAP, FTO, ALKBH5, YTHDC1, YTHDC2, YTHDF3, YTHDF1, YTHDF2

Caption: Schematic representation of the m6A regulatory network in retinal pathophysiology. This model illustrates the central role of m6A RNA modification, mediated by writers (W), erasers (E) and readers (R), in coordinating key biological processes within the retina. The dynamic interplay of these regulatory proteins influences a network of downstream pathways, including epitranscriptomic regulation, inflammatory response, angiogenesis and cell survival, which collectively contribute to retinal disease pathogenesis. The convergence of these pathways highlights the potential of targeting the m6A machinery for therapeutic intervention. m6A, N6-methyladenosine; W, writers; E, erasers; R, readers; WTAP, WT1-associated protein; YTHDC1, YTH domain-containing protein 1
Paper: Regulatory mechanisms and therapeutic potential of N6-methyladenosine modification in retinal diseases (Review). Wenyao Zhang, et al. Mol Med Rep. 2026 Jul;34(1). PMC13261348, F3
Pathway figure: M6A regulatory network in retinal pathophysiology
